sodium/hydrogen exchange regulatory cofactor NHE-RF1
KEGG ortholog K13365
Symbol: SLC9A3R1, NHERF1

Pathways
Tight junction (map04530)
Parathyroid hormone synthesis, secretion and action (map04928)
Pathogenic Escherichia coli infection (map05130)
Human papillomavirus infection (map05165)

Diseases
Nephrolithiasis/osteoporosis, hypophosphatemic (H00888)

Functional classification
KEGG Orthology (KO) > Brite Hierarchies > Protein families: signaling and cellular processes > Transporters
Transporters > Other transporters > Accessory factors involved in transport

Genes in model organisms
Homo sapiens (human): NHERF1
Mus musculus (house mouse): Nherf1
Rattus norvegicus (rat): Nherf1
Danio rerio (zebrafish): nherf1b, nherf1a

Cross-references
TC: 8.A.24.1.1

References
Murthy A et al. NHE-RF, a regulatory cofactor for Na(+)-H+ exchange, is a common interactor for merlin and ERM (MERM) proteins. J Biol Chem 273:1273-6 (1998) PMID:9430655
